Ozone (part 36 of 46)
Homo sapiens, Comparative Toxicogenomics Database, MeSH D010126

- [Air Pollutants results in increased abundance of [Acrolein co-treated with methacrylaldehyde co-treated with alpha-pinene co-treated with Ozone]] which results in increased oxidation of SPRYD3 mRNA (PMID 32699268)
- [Volatile Organic Compounds co-treated with Ozone] results in increased oxidation of SPRYD3 mRNA (PMID 32699268)
- [Air Pollutants results in increased abundance of Ozone] which affects the expression of SPRYD4 mRNA (PMID 35430440)
- [Acrolein co-treated with methacrylaldehyde co-treated with alpha-pinene co-treated with Ozone] results in increased oxidation of SPSB3 mRNA (PMID 32699268)
- [Air Pollutants results in increased abundance of [Acrolein co-treated with methacrylaldehyde co-treated with alpha-pinene co-treated with Ozone]] which results in increased oxidation of SPSB3 mRNA (PMID 32699268)
- [Volatile Organic Compounds co-treated with Ozone] results in increased oxidation of SPSB3 mRNA (PMID 32699268)
- [Acrolein co-treated with methacrylaldehyde co-treated with alpha-pinene co-treated with Ozone] results in increased oxidation of SPTAN1 mRNA (PMID 32699268)
- [Air Pollutants results in increased abundance of [Acrolein co-treated with methacrylaldehyde co-treated with alpha-pinene co-treated with Ozone]] which results in increased oxidation of SPTAN1 mRNA (PMID 32699268)
- [Volatile Organic Compounds co-treated with Ozone] results in increased oxidation of SPTAN1 mRNA (PMID 32699268)
- [Acrolein co-treated with methacrylaldehyde co-treated with alpha-pinene co-treated with Ozone] results in decreased expression of SPTBN1 mRNA (PMID 32699268)
- [Air Pollutants results in increased abundance of [Acrolein co-treated with methacrylaldehyde co-treated with alpha-pinene co-treated with Ozone]] which results in decreased expression of SPTBN1 mRNA (PMID 32699268)
- [Volatile Organic Compounds co-treated with Ozone] results in decreased expression of SPTBN1 mRNA (PMID 32699268)
- [Air Pollutants results in increased abundance of Ozone] which affects the expression of SPTLC1 mRNA (PMID 35430440)
- [Air Pollutants results in increased abundance of Ozone] which affects the expression of SPTLC2 mRNA (PMID 35430440)
- [Acrolein co-treated with methacrylaldehyde co-treated with alpha-pinene co-treated with Ozone] results in increased expression of SPX mRNA (PMID 32699268)
- [Air Pollutants results in increased abundance of [Acrolein co-treated with methacrylaldehyde co-treated with alpha-pinene co-treated with Ozone]] which results in increased expression of SPX mRNA (PMID 32699268)
- [Volatile Organic Compounds co-treated with Ozone] results in increased expression of SPX mRNA (PMID 32699268)
- [Air Pollutants results in increased abundance of Ozone] which affects the expression of SQLE mRNA (PMID 35430440)
- [Acrolein co-treated with methacrylaldehyde co-treated with alpha-pinene co-treated with Ozone] results in increased expression of SQSTM1 mRNA (PMID 32699268)
- [Air Pollutants results in increased abundance of [Acrolein co-treated with methacrylaldehyde co-treated with alpha-pinene co-treated with Ozone]] which results in increased expression of SQSTM1 mRNA (PMID 32699268)
- [Volatile Organic Compounds co-treated with Ozone] results in increased expression of SQSTM1 mRNA (PMID 32699268)
- [Acrolein co-treated with methacrylaldehyde co-treated with alpha-pinene co-treated with Ozone] results in increased oxidation of SRA1 mRNA (PMID 32699268)
- [Air Pollutants results in increased abundance of [Acrolein co-treated with methacrylaldehyde co-treated with alpha-pinene co-treated with Ozone]] which results in increased oxidation of SRA1 mRNA (PMID 32699268)
- [Volatile Organic Compounds co-treated with Ozone] results in increased oxidation of SRA1 mRNA (PMID 32699268)
- [Acrolein co-treated with methacrylaldehyde co-treated with alpha-pinene co-treated with Ozone] results in increased oxidation of SRC mRNA (PMID 32699268)
- [Acrolein co-treated with methacrylaldehyde co-treated with Ozone] results in increased expression of SRC mRNA (PMID 32845096)
- [Air Pollutants results in increased abundance of [Acrolein co-treated with methacrylaldehyde co-treated with alpha-pinene co-treated with Ozone]] which results in increased oxidation of SRC mRNA (PMID 32699268)
- [Ozone results in increased abundance of Soot metabolite] which results in decreased expression of SRC mRNA (PMID 28410501)
- [Volatile Organic Compounds co-treated with Ozone] results in increased oxidation of SRC mRNA (PMID 32699268)
- [Acrolein co-treated with methacrylaldehyde co-treated with alpha-pinene co-treated with Ozone] results in decreased expression of SRCAP mRNA (PMID 32699268)
- [Air Pollutants results in increased abundance of [Acrolein co-treated with methacrylaldehyde co-treated with alpha-pinene co-treated with Ozone]] which results in decreased expression of SRCAP mRNA (PMID 32699268)
- [Air Pollutants results in increased abundance of Ozone] which affects the expression of SRCAP mRNA (PMID 35430440)
- [Volatile Organic Compounds co-treated with Ozone] results in decreased expression of SRCAP mRNA (PMID 32699268)
- [Acrolein co-treated with methacrylaldehyde co-treated with alpha-pinene co-treated with Ozone] results in increased expression of SREBF1 mRNA (PMID 32699268)
- [Acrolein co-treated with methacrylaldehyde co-treated with Ozone] results in increased expression of SREBF1 mRNA (PMID 32845096)
- [Air Pollutants results in increased abundance of [Acrolein co-treated with methacrylaldehyde co-treated with alpha-pinene co-treated with Ozone]] which results in increased expression of SREBF1 mRNA (PMID 32699268)
- [Air Pollutants results in increased abundance of Ozone] which affects the expression of SREBF1 mRNA (PMID 35430440)
- [Volatile Organic Compounds co-treated with Ozone] results in increased expression of SREBF1 mRNA (PMID 32699268)
- [Acrolein co-treated with methacrylaldehyde co-treated with alpha-pinene co-treated with Ozone] results in increased expression of SREBF2 mRNA (PMID 32699268)
- [Air Pollutants results in increased abundance of [Acrolein co-treated with methacrylaldehyde co-treated with alpha-pinene co-treated with Ozone]] which results in increased expression of SREBF2 mRNA (PMID 32699268)
- [Volatile Organic Compounds co-treated with Ozone] results in increased expression of SREBF2 mRNA (PMID 32699268)
- [Acrolein co-treated with methacrylaldehyde co-treated with alpha-pinene co-treated with Ozone] results in decreased expression of and results in increased oxidation of SREK1 mRNA (PMID 32699268)
- [Acrolein co-treated with methacrylaldehyde co-treated with Ozone] results in increased oxidation of SREK1 mRNA (PMID 32845096)
- [Air Pollutants results in increased abundance of [Acrolein co-treated with methacrylaldehyde co-treated with alpha-pinene co-treated with Ozone]] which results in decreased expression of and results in increased oxidation of SREK1 mRNA (PMID 32699268)
- [Volatile Organic Compounds co-treated with Ozone] results in decreased expression of and results in increased oxidation of SREK1 mRNA (PMID 32699268)
- [Air Pollutants results in increased abundance of Ozone] which affects the expression of SRF mRNA (PMID 35430440)
- [Acrolein co-treated with methacrylaldehyde co-treated with alpha-pinene co-treated with Ozone] results in decreased expression of SRGAP2 mRNA (PMID 32699268)
- [Air Pollutants results in increased abundance of [Acrolein co-treated with methacrylaldehyde co-treated with alpha-pinene co-treated with Ozone]] which results in decreased expression of SRGAP2 mRNA (PMID 32699268)
- [Volatile Organic Compounds co-treated with Ozone] results in decreased expression of SRGAP2 mRNA (PMID 32699268)
- [Acrolein co-treated with methacrylaldehyde co-treated with alpha-pinene co-treated with Ozone] results in decreased expression of SRGAP2C mRNA (PMID 32699268)
- [Air Pollutants results in increased abundance of [Acrolein co-treated with methacrylaldehyde co-treated with alpha-pinene co-treated with Ozone]] which results in decreased expression of SRGAP2C mRNA (PMID 32699268)
- [Volatile Organic Compounds co-treated with Ozone] results in decreased expression of SRGAP2C mRNA (PMID 32699268)
- [Air Pollutants results in increased abundance of Ozone] which affects the expression of SRGN mRNA (PMID 35430440)
- [Air Pollutants results in increased abundance of Ozone] which affects the expression of SRP14 mRNA (PMID 35430440)
- [Air Pollutants results in increased abundance of Ozone] which affects the expression of SRP19 mRNA (PMID 35430440)
- [Air Pollutants results in increased abundance of Ozone] which affects the expression of SRP54 mRNA (PMID 35430440)
- [Air Pollutants results in increased abundance of Ozone] which affects the expression of SRP68 mRNA (PMID 35430440)
- [Acrolein co-treated with methacrylaldehyde co-treated with alpha-pinene co-treated with Ozone] results in increased oxidation of SRP72 mRNA (PMID 32699268)
- [Air Pollutants results in increased abundance of [Acrolein co-treated with methacrylaldehyde co-treated with alpha-pinene co-treated with Ozone]] which results in increased oxidation of SRP72 mRNA (PMID 32699268)
- [Air Pollutants results in increased abundance of Ozone] which affects the expression of SRP72 mRNA (PMID 35430440)
- [Volatile Organic Compounds co-treated with Ozone] results in increased oxidation of SRP72 mRNA (PMID 32699268)
- [Air Pollutants results in increased abundance of Ozone] which affects the expression of SRP9 mRNA (PMID 35430440)
- [Acrolein co-treated with methacrylaldehyde co-treated with alpha-pinene co-treated with Ozone] results in decreased expression of and results in increased oxidation of SRPK1 mRNA (PMID 32699268)
- [Air Pollutants results in increased abundance of [Acrolein co-treated with methacrylaldehyde co-treated with alpha-pinene co-treated with Ozone]] which results in decreased expression of and results in increased oxidation of SRPK1 mRNA (PMID 32699268)
- [Volatile Organic Compounds co-treated with Ozone] results in decreased expression of and results in increased oxidation of SRPK1 mRNA (PMID 32699268)
- [Acrolein co-treated with methacrylaldehyde co-treated with Ozone] results in increased expression of SRPRA mRNA (PMID 32845096)
- [Acrolein co-treated with methacrylaldehyde co-treated with alpha-pinene co-treated with Ozone] results in decreased expression of and results in increased oxidation of SRRM1 mRNA (PMID 32699268)
- [Air Pollutants results in increased abundance of [Acrolein co-treated with methacrylaldehyde co-treated with alpha-pinene co-treated with Ozone]] which results in decreased expression of and results in increased oxidation of SRRM1 mRNA (PMID 32699268)
- [Volatile Organic Compounds co-treated with Ozone] results in decreased expression of and results in increased oxidation of SRRM1 mRNA (PMID 32699268)
- [Air Pollutants results in increased abundance of Ozone] which affects the expression of SRRM2 mRNA (PMID 35430440)
- [Air Pollutants results in increased abundance of Ozone] which affects the expression of SRRT mRNA (PMID 35430440)
- [Acrolein co-treated with methacrylaldehyde co-treated with alpha-pinene co-treated with Ozone] results in increased oxidation of SRSF1 mRNA (PMID 32699268)
- [Air Pollutants results in increased abundance of [Acrolein co-treated with methacrylaldehyde co-treated with alpha-pinene co-treated with Ozone]] which results in increased oxidation of SRSF1 mRNA (PMID 32699268)
- [Volatile Organic Compounds co-treated with Ozone] results in increased oxidation of SRSF1 mRNA (PMID 32699268)
- [Acrolein co-treated with methacrylaldehyde co-treated with alpha-pinene co-treated with Ozone] results in increased expression of SRSF10 mRNA (PMID 32699268)
- [Air Pollutants results in increased abundance of [Acrolein co-treated with methacrylaldehyde co-treated with alpha-pinene co-treated with Ozone]] which results in increased expression of SRSF10 mRNA (PMID 32699268)
- [Volatile Organic Compounds co-treated with Ozone] results in increased expression of SRSF10 mRNA (PMID 32699268)
- [Acrolein co-treated with methacrylaldehyde co-treated with alpha-pinene co-treated with Ozone] results in increased expression of SRSF2 mRNA (PMID 32699268)
- [Air Pollutants results in increased abundance of [Acrolein co-treated with methacrylaldehyde co-treated with alpha-pinene co-treated with Ozone]] which results in increased expression of SRSF2 mRNA (PMID 32699268)
- [Volatile Organic Compounds co-treated with Ozone] results in increased expression of SRSF2 mRNA (PMID 32699268)
- [Air Pollutants results in increased abundance of Ozone] which affects the expression of SRSF3 mRNA (PMID 35430440)
- [Acrolein co-treated with methacrylaldehyde co-treated with alpha-pinene co-treated with Ozone] affects the expression of SRSF5 mRNA (PMID 32699268)
- [Air Pollutants results in increased abundance of [Acrolein co-treated with methacrylaldehyde co-treated with alpha-pinene co-treated with Ozone]] which affects the expression of SRSF5 mRNA (PMID 32699268)
- [Air Pollutants results in increased abundance of Ozone] which affects the expression of SRSF5 mRNA (PMID 35430440)
- [Volatile Organic Compounds co-treated with Ozone] affects the expression of SRSF5 mRNA (PMID 32699268)
- [Air Pollutants results in increased abundance of Ozone] which affects the expression of SRSF6 mRNA (PMID 35430440)
- [Air Pollutants results in increased abundance of Ozone] which affects the expression of SS18 mRNA (PMID 35430440)
- [Air Pollutants results in increased abundance of Ozone] which affects the expression of SSH3 mRNA (PMID 35430440)
- [Air Pollutants results in increased abundance of Ozone] which affects the expression of SSNA1 mRNA (PMID 35430440)
- [Air Pollutants results in increased abundance of Ozone] which affects the expression of SSPO mRNA (PMID 35430440)
- [Acrolein co-treated with methacrylaldehyde co-treated with alpha-pinene co-treated with Ozone] results in decreased expression of SSR1 mRNA (PMID 32699268)
- [Air Pollutants results in increased abundance of [Acrolein co-treated with methacrylaldehyde co-treated with alpha-pinene co-treated with Ozone]] which results in decreased expression of SSR1 mRNA (PMID 32699268)
- [Volatile Organic Compounds co-treated with Ozone] results in decreased expression of SSR1 mRNA (PMID 32699268)
- [Acrolein co-treated with methacrylaldehyde co-treated with alpha-pinene co-treated with Ozone] results in increased oxidation of SSR2 mRNA (PMID 32699268)
- [Air Pollutants results in increased abundance of [Acrolein co-treated with methacrylaldehyde co-treated with alpha-pinene co-treated with Ozone]] which results in increased oxidation of SSR2 mRNA (PMID 32699268)
- [Air Pollutants results in increased abundance of Ozone] which affects the expression of SSR2 mRNA (PMID 35430440)
- [Volatile Organic Compounds co-treated with Ozone] results in increased oxidation of SSR2 mRNA (PMID 32699268)
- [Acrolein co-treated with methacrylaldehyde co-treated with alpha-pinene co-treated with Ozone] results in increased oxidation of ST13 mRNA (PMID 32699268)
- [Air Pollutants results in increased abundance of [Acrolein co-treated with methacrylaldehyde co-treated with alpha-pinene co-treated with Ozone]] which results in increased oxidation of ST13 mRNA (PMID 32699268)
- [Volatile Organic Compounds co-treated with Ozone] results in increased oxidation of ST13 mRNA (PMID 32699268)
- [Air Pollutants results in increased abundance of Ozone] which affects the expression of ST20-MTHFS mRNA (PMID 35430440)
- [Acrolein co-treated with methacrylaldehyde co-treated with alpha-pinene co-treated with Ozone] results in increased expression of ST3GAL3 mRNA (PMID 32699268)
- [Air Pollutants results in increased abundance of [Acrolein co-treated with methacrylaldehyde co-treated with alpha-pinene co-treated with Ozone]] which results in increased expression of ST3GAL3 mRNA (PMID 32699268)
- [Volatile Organic Compounds co-treated with Ozone] results in increased expression of ST3GAL3 mRNA (PMID 32699268)
- [Acrolein co-treated with methacrylaldehyde co-treated with alpha-pinene co-treated with Ozone] results in decreased expression of ST3GAL5 mRNA (PMID 32699268)
- [Air Pollutants results in increased abundance of [Acrolein co-treated with methacrylaldehyde co-treated with alpha-pinene co-treated with Ozone]] which results in decreased expression of ST3GAL5 mRNA (PMID 32699268)
- [Volatile Organic Compounds co-treated with Ozone] results in decreased expression of ST3GAL5 mRNA (PMID 32699268)
- [Acrolein co-treated with methacrylaldehyde co-treated with alpha-pinene co-treated with Ozone] results in increased expression of ST6GALNAC1 mRNA (PMID 32699268)
- [Air Pollutants results in increased abundance of [Acrolein co-treated with methacrylaldehyde co-treated with alpha-pinene co-treated with Ozone]] which results in increased expression of ST6GALNAC1 mRNA (PMID 32699268)
- [Volatile Organic Compounds co-treated with Ozone] results in increased expression of ST6GALNAC1 mRNA (PMID 32699268)
- [Acrolein co-treated with methacrylaldehyde co-treated with alpha-pinene co-treated with Ozone] results in increased expression of ST7 mRNA (PMID 32699268)
- [Air Pollutants results in increased abundance of [Acrolein co-treated with methacrylaldehyde co-treated with alpha-pinene co-treated with Ozone]] which results in increased expression of ST7 mRNA (PMID 32699268)
- [Volatile Organic Compounds co-treated with Ozone] results in increased expression of ST7 mRNA (PMID 32699268)
- [Acrolein co-treated with methacrylaldehyde co-treated with alpha-pinene co-treated with Ozone] results in increased expression of ST7L mRNA (PMID 32699268)
- [Air Pollutants results in increased abundance of [Acrolein co-treated with methacrylaldehyde co-treated with alpha-pinene co-treated with Ozone]] which results in increased expression of ST7L mRNA (PMID 32699268)
- [Volatile Organic Compounds co-treated with Ozone] results in increased expression of ST7L mRNA (PMID 32699268)
- [Air Pollutants results in increased abundance of Ozone] which results in increased expression of ST8SIA4 mRNA (PMID 26035830)
- [Acrolein co-treated with methacrylaldehyde co-treated with alpha-pinene co-treated with Ozone] results in decreased expression of and results in increased oxidation of STAG2 mRNA (PMID 32699268)
- [Acrolein co-treated with methacrylaldehyde co-treated with Ozone] results in decreased expression of and results in increased oxidation of STAG2 mRNA (PMID 32845096)
- [Air Pollutants results in increased abundance of [Acrolein co-treated with methacrylaldehyde co-treated with alpha-pinene co-treated with Ozone]] which results in decreased expression of and results in increased oxidation of STAG2 mRNA (PMID 32699268)
- [Volatile Organic Compounds co-treated with Ozone] results in decreased expression of and results in increased oxidation of STAG2 mRNA (PMID 32699268)
- [Air Pollutants results in increased abundance of Ozone] which affects the expression of STAM2 mRNA (PMID 35430440)
- [Acrolein co-treated with methacrylaldehyde co-treated with Ozone] results in increased oxidation of STAMBP mRNA (PMID 32845096)
- [Air Pollutants results in increased abundance of Ozone] which affects the expression of STARD3 mRNA (PMID 35430440)
- [Air Pollutants results in increased abundance of Ozone] which affects the expression of STARD5 mRNA (PMID 35430440)
- Acetylcysteine inhibits the reaction [Ozone results in increased phosphorylation of STAT1 protein] (PMID 19061877)
- [Acrolein co-treated with methacrylaldehyde co-treated with alpha-pinene co-treated with Ozone] results in decreased expression of STAT1 mRNA (PMID 32699268)
- [Air Pollutants results in increased abundance of [Acrolein co-treated with methacrylaldehyde co-treated with alpha-pinene co-treated with Ozone]] which results in decreased expression of STAT1 mRNA (PMID 32699268)
- alpha-cyano-(3,4-dihydroxy)-N-benzylcinnamide inhibits the reaction [Ozone results in increased phosphorylation of STAT1 protein] (PMID 19061877)
- pimagedine inhibits the reaction [Ozone results in increased phosphorylation of STAT1 protein] (PMID 19061877)
- [Volatile Organic Compounds co-treated with Ozone] results in decreased expression of STAT1 mRNA (PMID 32699268)
- zinc protoporphyrin inhibits the reaction [Ozone results in increased phosphorylation of STAT1 protein] (PMID 19061877)
- [Acrolein co-treated with methacrylaldehyde co-treated with alpha-pinene co-treated with Ozone] results in increased oxidation of STAT6 mRNA (PMID 32699268)
- [Air Pollutants results in increased abundance of [Acrolein co-treated with methacrylaldehyde co-treated with alpha-pinene co-treated with Ozone]] which results in increased oxidation of STAT6 mRNA (PMID 32699268)
- [Air Pollutants results in increased abundance of Ozone] which affects the expression of STAT6 mRNA (PMID 35430440)
- [Volatile Organic Compounds co-treated with Ozone] results in increased oxidation of STAT6 mRNA (PMID 32699268)
- [Acrolein co-treated with methacrylaldehyde co-treated with alpha-pinene co-treated with Ozone] results in decreased expression of STAU2 mRNA (PMID 32699268)
- [Acrolein co-treated with methacrylaldehyde co-treated with Ozone] results in decreased expression of STAU2 mRNA (PMID 32845096)
- [Air Pollutants results in increased abundance of [Acrolein co-treated with methacrylaldehyde co-treated with alpha-pinene co-treated with Ozone]] which results in decreased expression of STAU2 mRNA (PMID 32699268)
- [Volatile Organic Compounds co-treated with Ozone] results in decreased expression of STAU2 mRNA (PMID 32699268)
- [Acrolein co-treated with methacrylaldehyde co-treated with alpha-pinene co-treated with Ozone] results in increased oxidation of STIM1 mRNA (PMID 32699268)
- [Acrolein co-treated with methacrylaldehyde co-treated with Ozone] results in increased oxidation of STIM1 mRNA (PMID 32845096)
- [Air Pollutants results in increased abundance of [Acrolein co-treated with methacrylaldehyde co-treated with alpha-pinene co-treated with Ozone]] which results in increased oxidation of STIM1 mRNA (PMID 32699268)
- [Volatile Organic Compounds co-treated with Ozone] results in increased oxidation of STIM1 mRNA (PMID 32699268)
- [Air Pollutants results in increased abundance of Ozone] which affects the expression of STK11 mRNA (PMID 35430440)
- [Acrolein co-treated with methacrylaldehyde co-treated with alpha-pinene co-treated with Ozone] results in increased oxidation of STK11IP mRNA (PMID 32699268)
- [Air Pollutants results in increased abundance of [Acrolein co-treated with methacrylaldehyde co-treated with alpha-pinene co-treated with Ozone]] which results in increased oxidation of STK11IP mRNA (PMID 32699268)
- [Volatile Organic Compounds co-treated with Ozone] results in increased oxidation of STK11IP mRNA (PMID 32699268)
- [Acrolein co-treated with methacrylaldehyde co-treated with alpha-pinene co-treated with Ozone] results in increased oxidation of STK16 mRNA (PMID 32699268)
- [Air Pollutants results in increased abundance of [Acrolein co-treated with methacrylaldehyde co-treated with alpha-pinene co-treated with Ozone]] which results in increased oxidation of STK16 mRNA (PMID 32699268)
- [Volatile Organic Compounds co-treated with Ozone] results in increased oxidation of STK16 mRNA (PMID 32699268)
- [Air Pollutants results in increased abundance of Ozone] which affects the expression of STK24 mRNA (PMID 35430440)
- [Acrolein co-treated with methacrylaldehyde co-treated with alpha-pinene co-treated with Ozone] results in increased expression of STK33 mRNA (PMID 32699268)
- [Air Pollutants results in increased abundance of [Acrolein co-treated with methacrylaldehyde co-treated with alpha-pinene co-treated with Ozone]] which results in increased expression of STK33 mRNA (PMID 32699268)
- [Volatile Organic Compounds co-treated with Ozone] results in increased expression of STK33 mRNA (PMID 32699268)
- [Acrolein co-treated with methacrylaldehyde co-treated with Ozone] results in increased oxidation of STK4 mRNA (PMID 32845096)
- [Air Pollutants results in increased abundance of Ozone] which affects the expression of STK40 mRNA (PMID 35430440)
- [Acrolein co-treated with methacrylaldehyde co-treated with Ozone] results in increased oxidation of STON2 mRNA (PMID 32845096)
- [Acrolein co-treated with methacrylaldehyde co-treated with alpha-pinene co-treated with Ozone] results in increased expression of and results in increased oxidation of STRADA mRNA (PMID 32699268)
- [Acrolein co-treated with methacrylaldehyde co-treated with Ozone] results in increased expression of STRADA mRNA (PMID 32845096)
- [Air Pollutants results in increased abundance of [Acrolein co-treated with methacrylaldehyde co-treated with alpha-pinene co-treated with Ozone]] which results in increased expression of and results in increased oxidation of STRADA mRNA (PMID 32699268)
- [Volatile Organic Compounds co-treated with Ozone] results in increased expression of and results in increased oxidation of STRADA mRNA (PMID 32699268)
- [Air Pollutants results in increased abundance of Ozone] which affects the expression of STRADB mRNA (PMID 35430440)
- [Acrolein co-treated with methacrylaldehyde co-treated with Ozone] results in decreased expression of STRN4 mRNA (PMID 32845096)
- [Air Pollutants results in increased abundance of Ozone] which affects the expression of STRN4 mRNA (PMID 35430440)
- [Air Pollutants results in increased abundance of Ozone] which affects the expression of STX10 mRNA (PMID 35430440)
- [Acrolein co-treated with methacrylaldehyde co-treated with alpha-pinene co-treated with Ozone] results in increased expression of STX16 mRNA (PMID 32699268)
- [Air Pollutants results in increased abundance of [Acrolein co-treated with methacrylaldehyde co-treated with alpha-pinene co-treated with Ozone]] which results in increased expression of STX16 mRNA (PMID 32699268)
- [Air Pollutants results in increased abundance of Ozone] which affects the expression of STX16 mRNA (PMID 35430440)
- [Volatile Organic Compounds co-treated with Ozone] results in increased expression of STX16 mRNA (PMID 32699268)
- [Air Pollutants results in increased abundance of Ozone] which affects the expression of STX16-NPEPL1 mRNA (PMID 35430440)
- [Acrolein co-treated with methacrylaldehyde co-treated with alpha-pinene co-treated with Ozone] results in increased expression of STX1A mRNA (PMID 32699268)
- [Air Pollutants results in increased abundance of [Acrolein co-treated with methacrylaldehyde co-treated with alpha-pinene co-treated with Ozone]] which results in increased expression of STX1A mRNA (PMID 32699268)
- [Volatile Organic Compounds co-treated with Ozone] results in increased expression of STX1A mRNA (PMID 32699268)
- [Acrolein co-treated with methacrylaldehyde co-treated with Ozone] results in decreased expression of STX3 mRNA (PMID 32845096)
- [Air Pollutants results in increased abundance of Ozone] which affects the expression of STX3 mRNA (PMID 35430440)
- [Air Pollutants results in increased abundance of Ozone] which affects the expression of STX5 mRNA (PMID 35430440)
- [Acrolein co-treated with methacrylaldehyde co-treated with alpha-pinene co-treated with Ozone] results in increased oxidation of STXBP2 mRNA (PMID 32699268)
- [Air Pollutants results in increased abundance of [Acrolein co-treated with methacrylaldehyde co-treated with alpha-pinene co-treated with Ozone]] which results in increased oxidation of STXBP2 mRNA (PMID 32699268)
- [Air Pollutants results in increased abundance of Ozone] which affects the expression of STXBP2 mRNA (PMID 35430440)
- [Volatile Organic Compounds co-treated with Ozone] results in increased oxidation of STXBP2 mRNA (PMID 32699268)
- [Acrolein co-treated with methacrylaldehyde co-treated with alpha-pinene co-treated with Ozone] results in increased oxidation of SUCLA2 mRNA (PMID 32699268)
- [Air Pollutants results in increased abundance of [Acrolein co-treated with methacrylaldehyde co-treated with alpha-pinene co-treated with Ozone]] which results in increased oxidation of SUCLA2 mRNA (PMID 32699268)
- [Volatile Organic Compounds co-treated with Ozone] results in increased oxidation of SUCLA2 mRNA (PMID 32699268)
- [Acrolein co-treated with methacrylaldehyde co-treated with alpha-pinene co-treated with Ozone] results in increased oxidation of SUCLG2 mRNA (PMID 32699268)
- [Air Pollutants results in increased abundance of [Acrolein co-treated with methacrylaldehyde co-treated with alpha-pinene co-treated with Ozone]] which results in increased oxidation of SUCLG2 mRNA (PMID 32699268)
- [Volatile Organic Compounds co-treated with Ozone] results in increased oxidation of SUCLG2 mRNA (PMID 32699268)
- [Air Pollutants results in increased abundance of Ozone] which affects the expression of SUDS3 mRNA (PMID 35430440)
- [Acrolein co-treated with methacrylaldehyde co-treated with alpha-pinene co-treated with Ozone] results in increased expression of SUGP2 mRNA (PMID 32699268)
- [Air Pollutants results in increased abundance of [Acrolein co-treated with methacrylaldehyde co-treated with alpha-pinene co-treated with Ozone]] which results in increased expression of SUGP2 mRNA (PMID 32699268)
- [Volatile Organic Compounds co-treated with Ozone] results in increased expression of SUGP2 mRNA (PMID 32699268)
- [Air Pollutants results in increased abundance of Ozone] which affects the expression of SUGT1 mRNA (PMID 35430440)
- [Air Pollutants results in increased abundance of Ozone] which affects the expression of SUMF1 mRNA (PMID 35430440)
- [Acrolein co-treated with methacrylaldehyde co-treated with Ozone] results in increased oxidation of SUMF2 mRNA (PMID 32845096)
- [Air Pollutants results in increased abundance of Ozone] which affects the expression of SUMF2 mRNA (PMID 35430440)
